Reaction: H+ + NADPH + O2 + Kaur-16-en-18-oic acid <-> H2O + NADP+ + ent-7alpha-Hydroxykaur-16-en-19-oic acid (SABIO-RK)